Piracetam
Homo sapiens, Comparative Toxicogenomics Database, MeSH D010889

Interactions in context:
- Piracetam inhibits the reaction [SLC22A2 protein results in increased uptake of 4-(4-dimethylaminostyryl)-1-methylpyridinium] (PMID 21599003)
